Pathway figure: Relevant part of the Xanthomonas campestris pv
Paper: The influence of a modified lipopolysaccharide O-antigen on the biosynthesis of xanthan in Xanthomonas campestris pv. campestris B100. Tim Steffens, et al. BMC Microbiol. 2016;16:93. PMC4878081, F2

Caption: Relevant part of the Xanthomonas campestris pv. campestris sugar nucleotide metabolism producing precursors for the synthesis of the LPS O-antigen and the exopolysaccharide xanthan. Enzymatic reactions are indicated by arrows and names of the involved genes. Mutated genes of the strains Xcc H21012 (wxcB), Xcc H20110 (wxcN) and Xcc H28110 (wxcK) are indicated in bold red letters at their respective position within the metabolic pathway. Molecules are numbered as followss: 1: D-Glucose; 2: D-Glucose 6-phosphate; 3: D-Glucose 1-phosphate; 4: D-Mannose 1-phosphate; 5: GDP-D-mannose; 6: GDP-D-rhamnose; 7: dTDP-4-keto-6-deoxy-D-glucose; 8: dTDP-3-keto-6-deoxy-D-galactose; 9: dTDP-3-amino-3,6-dideoxy-D-galactose (dTDP-D-fucosamine); 10: dTDP-N-acetyl-fucosamine; 11: dTDP-4-keto-6-deoxy-L-mannose; 12: dTDP-L-rhamnose; 13: UDP-D-glucose; 14: UDP-D-glucuronic acid; 15: UDP-D-galacturonic acid; 16: OA repetitive subunit, dashed lines indicate uncertainties regarding the OA biosynthesis from rhamnose precursors. The xanthan precursors (5, 13, 14) are marked in green
